Chorismate
KEGG compound C00251
Also called: Chorismic acid; (3R,4R)-3-[(1-Carboxyethenyl)oxy]-4-hydroxycyclohexa-1,5-diene-1-carboxylate

Properties:
* Formula: C10H10O6
* Exact mass: 226.0477
* Mol weight: 226.18

Reactions:
* Chorismate + Ammonia <=> Anthranilate + Pyruvate + H2O (R00985, EC 4.1.3.27)
* Chorismate + L-Glutamine <=> Anthranilate + Pyruvate + L-Glutamate (R00986, EC 4.1.3.27)
* 4-Hydroxybenzoate + Pyruvate <=> Chorismate (R01302, EC 4.1.3.40)
* 5-O-(1-Carboxyvinyl)-3-phosphoshikimate <=> Chorismate + Orthophosphate (R01714, EC 4.2.3.5)
* Chorismate <=> Prephenate (R01715, EC 5.4.99.5)
* Chorismate + L-Glutamine <=> 4-Amino-4-deoxychorismate + L-Glutamate (R01716, EC 2.6.1.85)
* Chorismate <=> Isochorismate (R01717, EC 5.4.4.2)
* Chorismate + Ammonia <=> 4-Amino-4-deoxychorismate + H2O (R05552, EC 2.6.1.85)
* Chorismate <=> Salicylate + Pyruvate (R06603)
* 2-Amino-2-deoxyisochorismate + L-Glutamate <=> Chorismate + L-Glutamine (R08956, EC 2.6.1.86)
* Chorismate + H2O <=> (4R,5R)-4,5-Dihydroxycyclohexa-1(6),2-diene-1-carboxylate + Pyruvate (R10583, EC 3.3.2.13)
* Chorismate <=> 3-Hydroxybenzoate + Pyruvate (R10597, EC 4.1.3.45)
* Chorismate <=> 3-[(1-Carboxyvinyl)oxy]benzoate + H2O (R10666, EC 4.2.1.151)
* Chorismate + Ammonia <=> 2-Amino-2-deoxyisochorismate + H2O (R12937, EC 2.6.1.123)
* Chorismate + 2 L-Glutamine + H2O <=> 4-Amino-4-deoxychorismate + 2 L-Glutamate + Ammonia (R12939, EC 2.6.1.123)

Pathways:
* Ubiquinone and other terpenoid-quinone biosynthesis (map00130)
* Phenylalanine, tyrosine and tryptophan biosynthesis (map00400)
* Phenazine biosynthesis (map00405)
* Folate biosynthesis (map00790)
* Biosynthesis of various alkaloids (map00996)
* Biosynthesis of various other secondary metabolites (map00997)
* Biosynthesis of various antibiotics (map00998)
* Biosynthesis of various plant secondary metabolites (map00999)
* Biosynthesis of siderophore group nonribosomal peptides (map01053)
* Biosynthesis of enediyne antibiotics (map01059)
* Biosynthesis of plant secondary metabolites (map01060)
* Biosynthesis of phenylpropanoids (map01061)
* Biosynthesis of alkaloids derived from shikimate pathway (map01063)
* Biosynthesis of plant hormones (map01070)
* Metabolic pathways (map01100)
* Biosynthesis of secondary metabolites (map01110)
* Biosynthesis of amino acids (map01230)
* Biosynthesis of cofactors (map01240)

Modules:
* Shikimate pathway, phosphoenolpyruvate + erythrose-4P => chorismate (M00022)
* Tryptophan biosynthesis, chorismate => tryptophan (M00023)
* Phenylalanine biosynthesis, chorismate => phenylpyruvate => phenylalanine (M00024)
* Tyrosine biosynthesis, chorismate => HPP => tyrosine (M00025)
* Tyrosine biosynthesis, chorismate => arogenate => tyrosine (M00040)
* Menaquinone biosynthesis, chorismate (+ polyprenyl-PP) => menaquinol (M00116)
* Ubiquinone biosynthesis, prokaryotes, chorismate (+ polyprenyl-PP) => ubiquinol (M00117)
* C-1027 benzoxazolinate moiety biosynthesis, chorismate => benzoxazolinyl-CoA (M00826)
* Pyocyanine biosynthesis, chorismate => pyocyanine (M00835)
* Phenylalanine biosynthesis, chorismate => arogenate => phenylalanine (M00910)
* Menaquinone biosynthesis, futalosine pathway (M00930)
* Menaquinone biosynthesis, modified futalosine pathway (M00931)
* Phylloquinone biosynthesis, chorismate (+ phytyl-PP) => phylloquinol (M00932)
* Ubiquinone biosynthesis, O2-independent, prokaryotes, chorismate (+ polyprenyl-PP) => ubiquinol (M00989)

Cross-references:
* CAS: 617-12-9
* PubChem: 3550
* KNApSAcK: C00000733
* PDB-CCD: ISJ[PDBj]
* NIKKAJI: J7.035A
